MNXR152708: 5-methyltetrahydrofolate transport via anion exchange

Reaction: PMF (MNXM01) [side 1] + (6S)-5-methyl-5,6,7,8-tetrahydrofolate (MNXM1363963) [side 1] + H2O (WATER) [side 2] = PMF (MNXM01) [side 2] + (6S)-5-methyl-5,6,7,8-tetrahydrofolate (MNXM1363963) [side 2] + H2O (WATER) [side 1]
Mass and charge balanced. Transport between compartments.

The same reaction in each source database:
- BiGG 5MTHFt2 (5-methyltetrahydrofolate transport via anion exchange): 5-Methyltetrahydrofolate [cytosol] + Hydroxide ion HO [extracellular] = Hydroxide ion HO [cytosol] + 5-Methyltetrahydrofolate [extracellular]
